Sensory initiation of a co‐ordinated motor response: synaptic excitation underlying simple decision‐making
Sensory initiation of a co‐ordinated motor response: synaptic excitation underlying simple decision‐making. Edgar Buhl, et al. J Physiol. 2015 Oct 1;593(19):4423-4437. PMC4594238, F8

A, brain in dorsal view and the head‐skin trigeminal pathways initiating swimming on the same or opposite sides. Dots show locations of the neuron populations, not their real numbers: touch‐sensory trigeminal neurons (tSt, yellow), sensory pathway neurons (tIN, pale magenta; rdlc, red), electrically coupled reticulospinal excitatory neurons (dIN, brown). Fb, forebrain; hb, hindbrain; mb, midbrain; m, muscles; oc, otic capsule; sc, spinal cord; tg, trigeminal ganglion. B, functional diagram of the network including the central pattern generator (swim circuit) neurons: inhibitory interneurons (cIN, blue; aIN, purple) and motoneurons (mn, green). Continuous lines indicate evidence for a monosynaptic connection. Dashed lines indicate indirect connections (delay). Large circles represent populations of neurons. Small circles (inhibitory) and triangles (excitatory) are synapses and, when they contact a box, they connect to all neurons in the box.

Candidate Homo sapiens genes, from OCR of the figure and alias matching: TST, TG, MB
